Organism: Saccharomyces cerevisiae S288C
Source: CYC2008 curated catalogue

Subunits:
- EST1
- EST2
- EST3

Method: Affinity Capture-Western
References: PMID 10898986

Complex: Telomerase